HDAC11: pathway-derived functional interactions
Reactome functional interaction network. Organism: Homo sapiens.

HDAC11 is functionally linked, without direction, to [same complex, shared input] HDAC6.